Reaction: H+ + NADPH + L-Glyceraldehyde <-> NADP+ + Glycerol (SABIO-RK)

Canis familiaris: trans-1,2-dihydrobenzene-1,2-diol dehydrogenase (EC 1.3.1.20), DHDH (Q9TV68). Source: Purification and characterization of dimeric dihydrodiol dehydrogenase from dog liver (PMID 7852295).
  - NADPH + H+ + L-Glyceraldehyde => Glycerol + NADP+; tissue liver; rate law Michaelis-Menten; pH 7.5, 25 °C; concentration(NADPH) 0.0001 M, Vmax 9.083e-05 mol s^-1 g^-1, Vmax/Km(L-Glyceraldehyde) 0.095 l g^-1 s^-1, Km(L-Glyceraldehyde) 0.00096 M
Gallus gallus: alcohol dehydrogenase (NADP+) (EC 1.1.1.2). Source: Isolation and characterization of multiforms of aldehyde reductase in chicken kidney (PMID 6343086).
  - NADPH + L-Glyceraldehyde + H+ => Glycerol + NADP+; tissue kidney; rate law Michaelis-Menten; pH 6, 25 °C; Km(L-Glyceraldehyde) 0.0104 M, Vmax 0.0002167 mol s^-1 g^-1, concentration(NADPH) 8e-05 M, concentration(L-Glyceraldehyde) 0 to 0.01 M
  - NADPH + H+ + L-Glyceraldehyde => Glycerol + NADP+; tissue kidney; rate law Michaelis-Menten; pH 6, 25 °C; concentration(L-Glyceraldehyde) 0 to 0.01 M, concentration(NADPH) 8e-05 M, Km(L-Glyceraldehyde) 0.0049 M, Vmax 4e-05 mol s^-1 g^-1
  - L-Glyceraldehyde + NADPH + H+ => NADP+ + Glycerol; tissue kidney; rate law Michaelis-Menten; pH 6, 25 °C; Vmax 0.000235 mol s^-1 g^-1, Km(L-Glyceraldehyde) 0.0111 M, concentration(L-Glyceraldehyde) 0 to 0.01 M, concentration(NADPH) 8e-05 M
Homo sapiens: aldehyde reductase (EC 1.1.1.21), AKR1B1 (P15121). Source: Reduction of trioses by NADPH-dependent aldo-keto reductases. Aldose reductase, methylglyoxal, and diabetic complications (PMID 1537826).
  - NADPH + H+ + L-Glyceraldehyde => Glycerol + NADP+; tissue placenta; rate law Michaelis-Menten; pH 7, 25 °C; kcat/Km(L-Glyceraldehyde) 3.333e+04 M^-1 s^-1, concentration(NADPH) 0.0001 M, kcat 1.367 s^-1, Km(L-Glyceraldehyde) 4.2e-05 M
Homo sapiens: aldehyde reductase (EC 1.1.1.21), AKR1B1 (P15121). Source: Purification and characterization of human-brain aldose reductase (PMID 6814912).
  - H+ + L-Glyceraldehyde + NADPH => NADP+ + Glycerol; tissue brain; rate law Michaelis-Menten; pH 7, 25 °C; Km(L-Glyceraldehyde) 1.8e-05 M, concentration(NADPH) 8e-05 M, kcat 0.59 s^-1
Macaca fuscata: trans-1,2-dihydrobenzene-1,2-diol dehydrogenase (EC 1.3.1.20), DHDH (Q7JK39). Source: Dimeric dihydrodiol dehydrogenase in monkey kidney. Substrate specificity, stereospecificity of hydrogen transfer, and distribution (PMID 2697716).
  - NADPH + L-Glyceraldehyde + H+ => NADP+ + Glycerol; tissue kidney; pH 7.4, 25 °C; kcat 9.1 s^-1, kcat/Km(L-Glyceraldehyde) 80 M^-1 s^-1, concentration(NADPH) 0.0001 M, Km(L-Glyceraldehyde) 0.121 M
Trichoderma reesei: glycerol 2-dehydrogenase (NADP+) (EC 1.1.1.156), gld2 (Q0GYU4). Source: Enzymes for the NADPH-dependent reduction of dihydroxyacetone and D-glyceraldehyde and L-glyceraldehyde in the mould Hypocrea jecorina (PMID 16930134).
  - NADPH + H+ + L-Glyceraldehyde => NADP+ + Glycerol; recombinant; pH 7, 30 °C; concentration(NADPH) 0.0004 M, Vmax/Km(L-Glyceraldehyde) 2.25e+06 M^-1 s^-1, Vmax 0.0005 mol s^-1 g^-1, Km(L-Glyceraldehyde) 0.008 M, kcat 18 s^-1
Trichoderma reesei: glycerol dehydrogenase (NADP+) (EC 1.1.1.72), gld1 (Q0GYU5). Source: Enzymes for the NADPH-dependent reduction of dihydroxyacetone and D-glyceraldehyde and L-glyceraldehyde in the mould Hypocrea jecorina (PMID 16930134).
  - H+ + NADPH + L-Glyceraldehyde => Glycerol + NADP+; recombinant; pH 7, 30 °C; Km(NADPH) 4e-05 M, kcat 5 s^-1, concentration(NADPH) 0.0004 M, Km(L-Glyceraldehyde) 0.0009 M, Vmax/Km(L-Glyceraldehyde) 5.5e+06 M^-1 s^-1, Vmax 0.00014 mol s^-1 g^-1